# cAMP responsive element binding protein 1 isoform A (gene CREB1, UniProt Q0V7N6, BMDBP01999)

Organism: Bos taurus
Type: enzyme
General function: Involved in protein dimerization activity

## Associated metabolites
Cyclic AMP